MAP4K5 (mitogen-activated protein kinase kinase kinase kinase 5)
Homo sapiens, PhosphoSitePlus kinase-substrate dataset

Notation: residue and position, then seven residues on each side, with modifiable residues in lower case

Substrates (1):
- GSK3B (glycogen synthase kinase 3 beta): S9 SGRPRttsFAEsCkP (in vivo and in vitro)
